TSPYL1 (TSPY-like 1)
Signalling relations curated in SPIKE. Organism: Homo sapiens.

- Interacts with: HAP1 (IP) [PMID 16169070, 16713569]